Pathway figure: Pentose Phosphate Pathway in Yeasts–More Than a Poor Cousin of Glycolysis
Paper: The Pentose Phosphate Pathway in Yeasts–More Than a Poor Cousin of Glycolysis. Laura-Katharina Bertels, et al. Biomolecules. 2021 May;11(5):725. PMC8151747, F1
Automatic matches of the figure's words to Homo sapiens gene names (unchecked): TPI1, TDH, PGK1, PDC, TK1, TAL1

Caption: Overview of the reactions of the pentose phosphate pathway (PPP) and its connection to glycolysis and alcoholic fermentation. Enzymes are designated in bold blue letters, adopted from the nomenclature in Saccharomyces cerevisiae. Where more than one isozyme operates in this yeast, numbers behind the three-letter code have been omitted. Enzymes marked by a red asterisk are encoded by only one essential gene in the milk yeast Kluyveromyces lactis, i.e., deletions are not viable. One-headed arrows designate physiologically irreversible reactions, two-headed arrows reversible ones. The oxidative part of the PPP is shaded in blue, the non-oxidative part in green. Abbreviations of metabolites are: G-6-P = glucose-6-phosphate; F-6-P = fructose-6-phosphate; F-1,6-P2 = fructose-1,6-bisphosphate; GAP = glyceraldehyde-3-phosphate; DHAP = dihydroxyacetone phosphate; 6-PGL = 6-phosphogluconolactone; 6-PGA = 6-phosphogluconate; Ribu-5-P = ribulose-5-phosphate; Xylu-5-P = xylulose-5-phosphate; Ribo-5-P = ribose-5-phosphate; Ery-4-P = erythrose-4-phosphate; Sed-7-P = sedoheptulose-7-phosphate; Sed-1,7-P2 = sedoheptulose-1,7-bisphosphate. Enzyme/protein designations are: Hxt = hexose transporter; Hxk = hexokinase; Pgi1 = phosphoglucose isomerase; PFK = phosphofructokinase, written in capital letters, because it is a heterooctameric enzyme formed by four α- and four ß-subunits, encoded by the genes PFK1 and PFK2 []; Fba1 = fructose-1,6-bisphosphate aldolase; Tpi1 = triosephosphate isomerase; Tdh = glyceraldehyde-3-phosphate dehydrogenase (“triosephosphate dehydrogenase”); Pgk1 = phosphoglycerate kinase; Gpm1 = phosphoglycerate mutase; Eno = enolase; Pyk1 = pyruvate kinase; Pdc = pyruvate decarboxylase; Adh = alcohol dehydrogenase; Zwf1 = glucose-6-phosphate dehydrogenase (“Zwischenferment”); Sol = phosphogluconolactonase (“suppressor of los1-1”); Gnd = phosphogluconate dehydrogenase; Rki1 = ribosephosphate ketol isomerase; Rpe1 = ribulosephosphate epimerase; Tkl = transketolase; Tal = transaldolase; Shb17 = sedoheptulose-1,7-bisphosphatase; PDH = pyruvate dehydrogenase complex; TCA = tricarboxylic acid cycle.
